Organism: Brucella ovis (strain ATCC 25840 / 63/290 / NCTC 10512)

Sub-pathway: CMP-3-deoxy-D-manno-octulosonate from 3-deoxy-D-manno-octulosonate and CTP
Step 1 of 1: 3-deoxy-manno-octulosonate cytidylyltransferase, gene kdsB (BOV_0038), UniProt A5VMY8, EC 2.7.7.38
  3-deoxy-alpha-D-manno-oct-2-ulosonate + CTP = CMP-3-deoxy-beta-D-manno-octulosonate + diphosphate [RHEA:23448]
  Location: Cytoplasm
  Function: Activates KDO (a required 8-carbon sugar) for incorporation into bacterial lipopolysaccharide in Gram-negative bacteria.
  Evidence for the pathway: by sequence model

Pathway: CMP-3-deoxy-D-manno-octulosonate biosynthesis (nucleotide-sugar biosynthesis) in Brucella ovis (strain ATCC 25840 / 63/290 / NCTC 10512).
